# Insulin complex
Organism: Homo sapiens
Complex Portal accession: CPX-943
Assembly: Heterodimer

Insulin is a protein hormone that regulates the metabolism of carbohydrates, fats and protein by promoting the absorption of glucose from the blood into liver, fat and skeletal muscle cells

Properties: Insulin is produced and stored in the body as a hexamer, three dimeric units which form s symmetrical molecule with zinc atoms present on the axis of symmetry.

Gene Ontology: hormone activity (GO:0005179); insulin receptor binding (GO:0005158); glucose homeostasis (GO:0042593); extracellular space (GO:0005615)

Components:
1. INS processed chain (Insulin, UniProt P01308-PRO_0000015819), 1 copy
2. INS processed chain (Insulin, UniProt P01308-PRO_0000015821), 1 copy

Disease: Permanent neonatal diabetes mellitus (PNDM) is a monogenic form of neonatal diabetes (NDM, see this term) characterized by persistent hyperglycemia within the first 12 months of life in general, requiring continuous insulin treatment [MONDO:0100164].; MODY (maturity-onset diabetes of the young) is a rare, familial, clinically and genetically heterogeneous form of diabetes characterized by young age of onset (generally 10-45 years of age) with maintenance of endogenous insulin production, lack of pancreatic beta-cell autoimmunity, absence of obesity and insulin resistance and extra-pancreatic manifestations in some subtypes.[MONDO:0018911].
Reactome: R-HSA-74674
PDB structures: 1b9e
Evidence: physical interaction evidence used in manual assertion (ECO:0000353); intact:EBI-8437891
References: PMID 10489447, PMID 23416304